Organism: Rhizobium leguminosarum bv. trifolii (strain WSM2304)

Sub-pathway: O-acetyl-L-homoserine from L-homoserine
Step 1 of 1: Homoserine O-acetyltransferase, gene metAA (Rleg2_3805), UniProt B5ZU74, EC 2.3.1.31
  L-homoserine + acetyl-CoA = O-acetyl-L-homoserine + CoA [RHEA:13701]
  Location: Cytoplasm
  Function: Transfers an acetyl group from acetyl-CoA to L-homoserine, forming acetyl-L-homoserine.
  Evidence for the pathway: by sequence model

Pathway: L-methionine biosynthesis via de novo pathway (amino-acid biosynthesis) in Rhizobium leguminosarum bv. trifolii (strain WSM2304).
